# mini-ykkC - Pseudomonadaceae

Organism: Pseudomonadaceae
Source: RegPrecise 3
Regulator type: RNA regulatory element
Genomes: Pseudomonas putida KT2440 (1 genes); Pseudomonas aeruginosa PAO1 (2 genes); Pseudomonas fluorescens Pf-5 (1 genes); Pseudomonas syringae pv. tomato str. DC3000 (2 genes); Pseudomonas stutzeri A1501 (1 genes); Pseudomonas entomophila L48 (1 genes); Pseudomonas mendocina ymp (1 genes)

Regulated gene orthologs, most conserved first:
- ykkC1 (Quaternary ammonium compound-resistance protein sugE): 4 of 7 genomes (PP1701, PA3265, PFL_4408, PSEEN1409)
- ucaA (Urea carboxylase (EC 6.3.4.6) # [Carbamoyl-phosphate synthase large chain (EC 6.3.5.5), ATP binding domain/Biotin carboxylase (EC 6.3.4.14)/Allophanate hydrolase 2 subunit 2 (EC 3.5.1.54)/Allophanate hydrolase 2 subunit 1 (EC 3.5.1.54)/Biotin carboxyl ...): 2 of 7 genomes (PSPTO4243, Pmen_1358)
- ykkC2 (Quaternary ammonium compound-resistance protein sugE): 1 of 7 genomes (PA1882)
- ucaB (Allophanate hydrolase (EC 3.5.1.54)): 1 of 7 genomes (PSPTO4244)
- ykkC3 (Quaternary ammonium compound-resistance protein sugE): 1 of 7 genomes (PST_3492)

Biological process: Multidrug resistance
Regulator family: RF01068
